Pathway figure: Basics of transforming growth factor B (TGFB) signaling
Paper: Transforming Growth Factor-Beta (TGFβ) Signaling Pathway in Cholangiocarcinoma. Panagiotis Papoutsoglou, et al. Cells. 2019 Sep;8(9):960. PMC6770250, F1
Candidate Homo sapiens genes, from OCR of the figure and alias matching: SMAD3, SMAD2, SKI, SMAD4
Candidate Mus musculus genes, from OCR of the figure and alias matching: Smad3, Smad2, Ski, Smad4

Caption: Basics of transforming growth factor β (TGFβ) signaling. Binding of TGFβ ligands to their receptors initiates the signal, through the phosphorylation of TβRI by TβRII. Then, TβRI transmits the signal to SMAD2 and SMAD3 by phosphorylating their MH2 domains. This phosphorylation enables SMAD2 and SMAD3 activation and the formation of a complex with SMAD4, which, in turn, enters into the nucleus through nuclear pores with the assistance of importins. In the nucleus, the activated SMAD complex regulates the expression of target genes, in a positive or negative manner, depending on its association with transcriptional coactivators or corepressors. The signaling is subjected to negative regulation by SMAD7, which prevents SMAD2/3 activation and induces degradation of TβRI, and by Ski/SnoN, which interferes with the formation of active SMAD2/3/4 complex. MH1: MAD homology 1 domain, L: Linker domain, MH2: MAD homology 2 domain, TβRI: type I TGFβ receptor, TβRII: type II TGFβ receptor.
